MNXR183963: anthocyanin 3-O-sambubioside 5-O-glucosyltransferase

Reaction: UDP (MNXM1102128) + Anthocyanidin-5-glucoside-3-sambubioside (MNXM744167) = UDP-alpha-D-glucose (MNXM1364019) + Anthocyanidin-3-O-sambubiosides (MNXM744277)
Not balanced or not checked.
Compounds:
- UDP (MNXM1102128; chebi:58223), C9H11N2O12P2, charge -3, SMILES O=C1C=CN([C@@H]2O[C@H](COP(=O)([O-])OP(=O)([O-])[O-])[C@@H](O)[C@H]2O)C(=O)N1
- Anthocyanidin-5-glucoside-3-sambubioside (MNXM744167; seedM:cpd36076), C32H31O17*8, charge 1, SMILES [*]C1=C([*])C([*])=C(C2=[O+]C3=C([*])C([*])=C([*])C(O[C@@H]4O[C@H](CO)[C@@H](O)[C@H](O)[C@H]4O)=C3C=C2O[C@@H]2O[C@H](CO)[C@@H](O)[C@H](O)[C@H]2O[C@@H]2OC[C@@H](O)[C@H](O)[C@H]2O)C([*])=C1[*]
- UDP-alpha-D-glucose (MNXM1364019; chebi:58885), C15H22N2O17P2, charge -2, SMILES O=C1C=CN([C@@H]2O[C@H](COP(=O)([O-])OP(=O)([O-])O[C@H]3O[C@H](CO)[C@@H](O)[C@H](O)[C@H]3O)[C@@H](O)[C@H]2O)C(=O)N1
- Anthocyanidin-3-O-sambubiosides (MNXM744277; seedM:cpd36665), C26H20O11*9, charge 1, SMILES [*]C1=C([*])C([*])=C(C2=[O+]C3=C([*])C([*])=C([*])C([*])=C3C=C2O[C@@H]2O[C@H](CO)[C@@H](O)[C@H](O)[C@H]2O[C@@H]2OC[C@@H](O)[C@H](O)[C@H]2O)C([*])=C1[*]
EC numbers: 2.4.1.295 (anthocyanin 3-O-sambubioside 5-O-glucosyltransferase)

The same reaction in each source database:
- ModelSEED rxn41296: UDP-glucose + Anthocyanidin-3-O-sambubiosides = UDP + Anthocyanidin-5-glucoside-3-sambubioside
